MNXR123525: C85-cis-mycolate O-mycolyltransferase

Reaction: 6-O-cis-methoxy-mycolyl-beta-D-mannopyranosyl-1-phosphoheptaprenol + polyketide synthase PKS13 = a C85-cis-methoxy-mycolate-[pks13] + D-mannopyranosyl-1-phosphoheptaprenol
Not balanced or not checked.
Compounds:
- 6-O-cis-methoxy-mycolyl-beta-D-mannopyranosyl-1-phosphoheptaprenol (MNXM10382; metacycM:CPD1G-105), C126H234O12P, charge -1, SMILES CCCCCCCCCCCCCCCCCCCCCCCCC(C(=O)OC[C@H]1O[C@H](OP(=O)([O-])OC/C=C(\C)CC/C=C(\C)CC/C=C(\C)CC/C=C(\C)CC/C=C(\C)CC/C=C(\C)CCC=C(C)C)[C@@H](O)[C@@H](O)[C@@H]1O)[C@H](O)CCCCCCCCCCCCCCCCCC1CC1CCCCCCCCCCCCCCCCC(OC)C(C)CCCCCCCCCCCCCCCCCC
- polyketide synthase PKS13 (MNXM145874; metacycM:Polyketide-synthase-PKS13), H4*, charge 0, SMILES [H][*]([H])([H])[H]
- a C85-cis-methoxy-mycolate-[pks13] (MNXM10859; metacycM:C85-cis-methoxy-mycolate-pks13), C85H167O3*, charge 0, SMILES [*]C(=O)C(CCCCCCCCCCCCCCCCCCCCCCCCCC)[C@H](O)CCCCCCCCCCCCCCCC1CC1CCCCCCCCCCCCCCCCC(OC)C(C)CCCCCCCCCCCCCCCCCC
- D-mannopyranosyl-1-phosphoheptaprenol (MNXM3574; metacycM:CPD1G-69), C41H68O9P, charge -1, SMILES CC(C)=CCC/C(C)=C/CC/C(C)=C/CC/C(C)=C/CC/C(C)=C/CC/C(C)=C/CC/C(C)=C/COP(=O)([O-])O[C@H]1O[C@H](CO)[C@@H](O)[C@H](O)[C@@H]1O

The same reaction in each source database:
- MetaCyc RXN1G-289 (C85-cis-mycolate O-mycolyltransferase): a C85-cis-methoxy-mycolate-[pks13] + D-mannopyranosyl-1-phosphoheptaprenol => 6-O-cis-methoxy-mycolyl-beta-D-mannopyranosyl-1-phosphoheptaprenol + polyketide synthase PKS13
